Characterised fungal biosynthetic genes: erinacine A (FunBGCs)

Organism: Hericium erinaceus

Genes, in cluster order
- eriE (ARE72242.1; 339 aa, +): geranylgeranyl pyrophosphate synthase EriE

References: PMID 28371074